MNXR171742: reaction in the MetaNetX namespace

Reaction: D-glucose (MNXM1364061) + campesterol (MNXM731577) = campesteryl 3-beta-D-glucoside (MNXM153119) + H2O (WATER)
Mass and charge balanced.

The same reaction in each source database:
- Rhea 62024: campesteryl 3-beta-D-glucoside + H2O = campesterol + D-glucose
